# FOXP2
Organism: Homo sapiens
Identifier: O15409
Protein name: Forkhead box protein P2

Regulation collected from pathway and interaction resources:
FOXP2 (Forkhead box protein P2) activates FOXP2 [DIP, HINT, IntAct, Lit-BM-17, SIGNOR; PMID 16407075, 24893771, 14701752, 25609649]
TBR1 (T-box brain protein 1) activates FOXP2 [SIGNOR; PMID 25232744]
POU3F2 (POU domain, class 3, transcription factor 2) induces transcription of FOXP2 [TRRUST, DoRothEA confidence D; PMID 23197593]
Binding partners, no direction known: CTBP1 [HINT, IntAct, Lit-BM-17; PMID 14701752, 24722188, 25416956, 27107012]; CTBP2 [HuRI, IntAct; PMID 21653829, 25416956]; FOXP1 [BioGRID, HINT, HPRD, IntAct, SPIKE; PMID 27224915, 19907493, 24893771, 25027557, 25853299, 26647308, 33961781, 14701752]; FOXP4 [HINT, HPRD, IntAct; PMID 19907493, 25027557, 33961781, 14701752]; PIN1 [HuRI, IntAct; PMID 25416956, 32296183]; TLE5 [HuRI, InnateDB; PMID 25416956]; TSACC [HuRI, IntAct; PMID 25416956, 32296183]

Intercellular roles and location: intracellular